MNXR105301: Membrane phosphatidylserine composition based on http://www.biomedcentral.com/1752-0509/3/38

Reaction: 2 Membrane phosphatidylserine mixture (MNXM147514) [side 1] = 76 Phosphatidylserine (dihexadecanoyl, n-C16:0) (MNXM734047) [side 2] + 2 Phosphatidylserine (dioctadecanoyl, n-C18:0) (MNXM740000) [side 2] + 4 Phosphatidylserine (dihexadec-9-enoyl, n-C16:1) (MNXM7660) [side 2] + 3 Phosphatidylserine (dioctadec-11-enoyl, n-C18:1) (MNXM7662) [side 2] + 14 Phosphatidylserine (ditetradecanoyl, n-C14:0) (MNXM7665) [side 2]
Not balanced or not checked. Transport between compartments.

The same reaction in each source database:
- BiGG ps2_ST (Membrane phosphatidylserine composition based on http://www.biomedcentral.com/1752-0509/3/38): 2 Membrane phosphatidylserine mixture [periplasm] = 14 Phosphatidylserine (ditetradecanoyl, n-C14:0) [cytosol] + 76 Phosphatidylserine (dihexadecanoyl, n-C16:0) [cytosol] + 4 Phosphatidylserine (dihexadec-9-enoyl, n-C16:1) [cytosol] + 2 Phosphatidylserine (dioctadecanoyl, n-C18:0) [cytosol] + 3 Phosphatidylserine (dioctadec-11-enoyl, n-C18:1) [cytosol]
